HLA-DRB1: pathway-derived functional interactions
Reactome functional interaction network. Organism: Homo sapiens.

HLA-DRB1 acts on [activation, catalysis, inhibition] PTPN11.
HLA-DRB1 acts on [activation, catalysis] GRAP2, LAT, LCP2, PRKCQ.
HLA-DRB1 acts on [activation, same complex, shared input] CBL.
HLA-DRB1 acts on [activation, same reaction] ITK.
HLA-DRB1 acts on [activation] DBNL, FYB1, MAP4K1, SHC1, VAV1.
HLA-DRB1 acts on [catalysis, same complex, shared input] ZAP70.
HLA-DRB1 acts on [catalysis] PLCG1.
HLA-DRB1 acts on and is acted on by [activation, catalysis] CSK, PAG1, PTPN6.
HLA-DRB1 acts on and is acted on by [activation, same reaction] CD28, CD80, CD86.
HLA-DRB1 acts on and is acted on by [catalysis, same complex, shared input] CD247, CD3D, CD3E, CD3G, CD4, HLA-DPA1, HLA-DQA1, HLA-DQA2, HLA-DRA, LCK, TRAC, TRAV19, TRAV29DV5, TRAV8-4, TRBC1, TRBV12-3, TRBV7-9.
HLA-DRB1 acts on and is acted on by [catalysis, shared input] HLA-DPB1, HLA-DQB1, HLA-DQB2, HLA-DRB3, HLA-DRB4, HLA-DRB5.
HLA-DRB1 is acted on by [activation] GNB1, GNG2.
HLA-DRB1 is acted on by [catalysis, same complex, shared input] DNM2.
HLA-DRB1 is acted on by [catalysis] CD274, CTSD, CTSF, CTSL, CTSS, CTSV, LGMN, PDCD1, PDCD1LG2, PTPN22.
HLA-DRB1 is acted on by [expression control] CTCF, EP300, MEF2A, NFKB1, POU2F2, SP1, SPI1, SRF, STAT3, TBP, USF2, YY1.
HLA-DRB1 is functionally linked, without direction, to [activation, catalysis, inhibition] PTPRC.
HLA-DRB1 is functionally linked, without direction, to [catalysis, inhibition] PTPRJ.
HLA-DRB1 is functionally linked, without direction, to [same complex, same reaction, shared input] FYN, JAK2.
HLA-DRB1 is functionally linked, without direction, to [same complex, shared input] AP1B1, AP1G1, AP1M1, AP1M2, AP1S1, AP1S2, AP1S3, AP2A1, AP2A2, AP2B1, AP2M1, AP2S1, ARF1, CANX, CD74, CLTA, CLTC, HLA-DMA, HLA-DMB, HLA-DOA, HLA-DOB, LAG3, SAR1B, SEC13, SEC23A, SEC24A, SEC24B, SEC24C, SEC24D, SEC31A, SH3BP2, SH3GL2, SLA2, TRAV3, TRB.
HLA-DRB1 is functionally linked, without direction, to [same reaction] IL12A, IL12B, IL12RB1, IL12RB2, STAT4, TBX21, TYK2.
HLA-DRB1 is functionally linked, without direction, to [shared input] ACTR10, ACTR1A, ACTR1B, CAPZA1, CAPZA2, CAPZA3, CAPZB, CENPE, DCTN1, DCTN2, DCTN3, DCTN4, DCTN5, DCTN6, DYNC1H1, DYNC1I1, DYNC1I2, DYNC1LI1, DYNC1LI2, DYNLL1, DYNLL2, KIF11, KIF15, KIF18A, KIF22, KIF23, KIF26A, KIF2A, KIF2B, KIF2C, KIF3A, KIF3B, KIF3C, KIF4A, KIF4B, KIF5A, KIFAP3, KLC1, KLC2, OSBPL1A, RAB7A, RACGAP1, RILP, SPTBN2.
HLA-DRB1 is inhibited by (-) [inhibition] CD101, GNAI1, GNAI2, GNAI3, GNAO1, GNAZ, RGS1.